SynGO synapse annotation of Scamp5
Organism: Rattus norvegicus
Type: Gene Ontology causal activity model
Rationale: Immunoblotting analysis of subcellular fractions from rat brain with antibodies to SCAMPs 1 and 5, and to the NMDA receptor as control. The sub fractionation allows to enrich crude synaptic vesicles (LP2 fraction), and from these, a highly purified synaptic vesicles fraction (SV fraction) can be obtained. Figure 7 demonstrates a massive enrichment of SCAMP5 in both the LP2 and SV samples, suggesting that the protein is localized to synaptic vesicles.. Experimental description: Immunoblotting analysis of subcellular fractions from rat brain.

Annotated activities:
1. activity of Scamp5 [cell fractionation, immunodetection assay, qualitative western immunoblotting: PMID 11050114]
   occurs in: synaptic vesicle membrane (part of brain) [PMID 11050114]

Gene products: Scamp5